3-(2'-hydroxy-3'-oxo-4'-methylpentyl)-indole, 3-(2'-hydroxy-3'-oxo-4'-methylhexyl)-indole, 3-(2'-acetoxy-3'-oxo-4'-methylpentyl)-indole, 3-(2'-acetoxy-3'-oxo-4'-methylhexyl)-indole biosynthetic gene cluster from Xenorhabdus bovienii SS-2004 (MIBiG BGC0000189)

Organism: Xenorhabdus bovienii SS-2004 (NCBI taxon 406818)
Biosynthetic class: PKS, Type III
Locus: FN667741.1, positions 3771005-3779127. Evidence linking the locus to the compound: Enzymatic assays; Heterologous expression
Annotation: completeness complete, quality questionable.

Compounds
- 3-(2'-hydroxy-3'-oxo-4'-methylpentyl)-indole: C14H17NO2, 231.1259 Da; SMILES CC(C)C(=O)C(O)CC1=CNC2=C1C=CC=C2; database ids npatlas:NPA012089
- 3-(2'-hydroxy-3'-oxo-4'-methylhexyl)-indole: C15H19NO2, 245.1416 Da; SMILES CCC(C)C(=O)C(O)CC1=CNC2=C1C=CC=C2; database ids npatlas:NPA016111
- 3-(2'-acetoxy-3'-oxo-4'-methylpentyl)-indole: C16H19NO3, 273.1365 Da; SMILES CC(C)C(=O)C(CC1=CNC2=C1C=CC=C2)OC(C)=O; database ids npatlas:NPA03248
- 3-(2'-acetoxy-3'-oxo-4'-methylhexyl)-indole: C17H21NO3, 287.1521 Da; SMILES CCC(C)C(=O)C(CC1=CNC2=C1C=CC=C2)OC(C)=O; database ids npatlas:NPA016203

Genes, in cluster order
- XBJ1_3894 (CBJ83012.1): putative 3-oxoacyl-[acyl-carrier-protein] synthase. predicted role: biosynthetic, additional; domain order PKS_KS(Iterative-KS); EC 2.3.1.41
- XBJ1_3895 (CBJ83013.1): conserved hypothetical protein
- adhC (XBJ1_3896, CBJ83014.1): alcohol dehydrogenase class III. predicted role: biosynthetic, additional; domain order PKS_ER; EC 1.1.1.284, 1.1.1.1
- yaiM (XBJ1_3897, CBJ83015.1): putative esterase. predicted role: biosynthetic, additional; EC 3.1.1.1
- XBJ1_3898 (CBJ83016.1): 3-oxoacyl-[acyl-carrier-protein] synthase III. predicted role: biosynthetic, additional; domains fabH; EC 2.3.1.41
- XBJ1_3899 (CBJ83017.1): hypothetical protein
- xclB (XBJ1_3900, CBJ83018.1): acylating ketosynthases, acylation of the XclA-derived xenolcyloins with acetyl-, propionyl- or maleonyl-CoA. role: activation / processing (shown by activity assay)
- xclA (XBJ1_3901, CBJ83019.1): S-selective acyloin-like condensation enzyme. role: activation / processing (shown by activity assay); domains TPP_enzyme_N, TPP_enzyme_C; EC 2.2.1.6

References: PMID 24488732